MNXR112448: 5alpha-pregnane-3alpha,20alpha-diol:NADP+ 20-oxidoreductase

Reaction: 3alpha,20alpha-dihydroxy-5alpha-pregnane + NADP(+) = H(+) + 3alpha-hydroxy-5alpha-pregnan-20-one + NADPH
Mass and charge balanced.
EC numbers: 1.1.1.149 (20alpha-hydroxysteroid dehydrogenase)

The same reaction in each source database:
- KEGG R08959 (5alpha-pregnane-3alpha,20alpha-diol:NADP+ 20-oxidoreductase): 5alpha-Pregnane-3alpha,20alpha-diol + NADP+ <=> Allopregnanolone + NADPH + H+
- SABIO-RK 10623: NADP+ + 5alpha-Pregnan-3alpha,20alpha-diol = H+ + NADPH + 3alpha-Hydroxy-5alpha-pregnan-20-one
- ModelSEED rxn14179 (5alpha-pregnane-3alpha,20alpha-diol:NADP+ 20-oxidoreductase; R08959): NADP + Allopregnane-3alpha,20alpha-diol = NADPH + H+ + 3-alpha-OH DHP
